MNXR154951: Transport of 2-Hydroxyestradiol-17Beta, Extracellular

Reaction: H(+) [side 1] + ADP [side 1] + 2-hydroxy-17beta-estradiol [side 2] + phosphate [side 1] = ATP [side 1] + 2-hydroxy-17beta-estradiol [side 1] + H2O [side 1]
Mass and charge balanced. Transport between compartments.
Compounds:
- H(+) (MNXM1; mnx:PROTON), H, charge 1, SMILES [H+]
- ADP (MNXM40333; chebi:456216), C10H12N5O10P2, charge -3, SMILES NC1=NC=NC2=C1N=CN2[C@@H]1O[C@H](COP(=O)([O-])OP(=O)([O-])[O-])[C@@H](O)[C@H]1O
- 2-hydroxy-17beta-estradiol (MNXM733546; chebi:28744), C18H24O3, charge 0, SMILES C[C@]12CC[C@@H]3C4=C(C=C(O)C(O)=C4)CC[C@H]3[C@@H]1CC[C@@H]2O
- phosphate (MNXM9; chebi:43474), HO4P, charge -2, SMILES [H]OP(=O)([O-])[O-]
- ATP (MNXM3; chebi:30616), C10H12N5O13P3, charge -4, SMILES NC1=NC=NC2=C1N=CN2[C@@H]1O[C@H](COP(=O)([O-])OP(=O)([O-])OP(=O)([O-])[O-])[C@@H](O)[C@H]1O
- H2O (WATER; mnx:WATER), H2O, charge 0, SMILES [H]O[H]

The same reaction in each source database:
- BiGG C05301te (Transport of 2-Hydroxyestradiol-17Beta, Extracellular): ADP C10H12N5O10P2 [cytosol] + H+ [cytosol] + Phosphate [cytosol] + 2-Hydroxyestradiol-17beta [extracellular] = ATP C10H12N5O13P3 [cytosol] + H2O H2O [cytosol] + 2-Hydroxyestradiol-17beta [cytosol]
- VMH C05301te: Water [cytosol] + ATP [cytosol] + 2-Hydroxyestradiol-17beta [cytosol] => h [cytosol] + ADP [cytosol] + hydrogenphosphate [cytosol] + 2-Hydroxyestradiol-17beta [extracellular]
